Pathway figure: Immune regulatory mechanisms of MNPs in oral inflammation (taking periodontitis as an example)
Paper: The Application of Metal Nanoparticles in Oral Inflammatory Diseases. Mingzhen Yang, et al. Int Dent J. 2025 Dec;75(6). PMC12423688, F2
Text mining of the figure suggests these Homo sapiens genes: TLR4, MT-CO2, NPS, TNF

Caption: Immune regulatory mechanisms of MNPs in oral inflammation (taking periodontitis as an example). In chronic periodontitis, pathogen-derived LPS activates macrophage M1 polarisation (left panel) via TLR4, triggering excessive ROS release and pro-inflammatory cytokines (e.g., TNF-α, IL-6, IL-1β), which collectively promote osteoclastogenesis and alveolar bone loss. This process is perpetuated by ROS-mediated NF-κB pathway activation, creating a vicious inflammation-oxidative stress cycle. M2 polarisation (right panel) promotes osteogenic repair via secretion of IL-10 and TGF-β. MNPs reverse pathological progression through multi-target interventions: CeO₂ NPs scavenge ROS and promote M2 polarisation. Au NPs upregulate IL-10 to enhance M2 polarisation while suppressing pro-inflammatory cytokine production. Ag/ZnO NPs inhibit COX2 expression. Arrows indicate activation/stimulation, while T-shaped arrows indicate inhibition. Created in https://BioRender.com
